Il20 (MGI:MGI:1890473)
Organism: Mus musculus
Type: Gene Ontology causal activity model

Annotated activities:
- Il20 has cytokine activity [sequence similarity: PMID 11163236]
- Il20 has interleukin-20 receptor binding; input Il20ra [physical interaction: PMID 21844205]
- Il20 has interleukin-20 receptor binding; input Il20rb [physical interaction: PMID 21844205]
- Il20 has interleukin-22 receptor binding; input Il22ra1 [physical interaction: PMID 21844205]
- Il20 acts causally upstream of or within positive regulation of osteoclast differentiation [mutant phenotype: PMID 21844205]
- Il20 acts causally upstream of or within regulation of receptor signaling pathway via JAK-STAT [sequence similarity: PMID 11163236]
Other statements:
- Il20 (located in extracellular region (part of serum)) [direct assay: PMID 21844205]